Pathway figure: Involvement of the HERC family members in cellular processes linked to genomic stability
Paper: The role of HECT-type E3 ubiquitin ligases in DNA damage response and repair. Sara Giovannini, et al. Cell Death Discov. 2026;12(NA). PMC12847987, F4
Possible Homo sapiens genes, matched automatically to the figure's text: HERC1, MSH2, HERC2, BRCA1, XPA, HERC5, HERC6, HERC3

Caption: A HERC1 is shown to inhibit BAK, affecting UV damage-induced apoptosis. HERC1 also interacts with MSH2, a protein involved in MMR. B HERC2 stabilizes p53 through oligomerization. On the other hand, it marks p53 for degradation by MDM2 at late stages of DDR. HERC2 additionally targets both RPA and BRCA1 for degradation. C HERC3 is associated with frameshift mutations, increased mutation rate, leading to gastric and colorectal carcinomas. D HERC4 is linked to SAV1, a core component of the Hippo pathway, which regulates cell proliferation and growth signaling. Dysregulation of HERC4 is associated with breast and lung cancer. E, F HERC5 and HERC6 are involved in innate immunity, affecting signaling cascades, interferon production, and cytokine release. They might have then a still unknown role in damage response to infections affecting genome integrity. Arrows indicate activation or promotion of the pathway, while blunt lines denote inhibition
